Pathway: tRNA-queuosine biosynthesis
Organism: Xanthomonas campestris pv. campestris (strain B100)

Class: tRNA modification

Member: S-adenosylmethionine:tRNA ribosyltransferase-isomerase, gene queA (xcc-b100_1793), UniProt B0RRR0, EC 2.4.99.17
  7-aminomethyl-7-carbaguanosine(34) in tRNA + S-adenosyl-L-methionine = epoxyqueuosine(34) in tRNA + adenine + L-methionine + 2 H(+) [RHEA:32155]
  Location: Cytoplasm
  Evidence for the pathway: by sequence model
Member: NADPH-dependent 7-cyano-7-deazaguanine reductase, gene queF (xcc-b100_3968), UniProt B0RWU6, EC 1.7.1.13
  7-aminomethyl-7-carbaguanine + 2 NADP(+) = 7-cyano-7-carbaguanine + 2 NADPH + 3 H(+) [RHEA:13409]
  Location: Cytoplasm
  Function: Catalyzes the NADPH-dependent reduction of 7-cyano-7-deazaguanine (preQ0) to 7-aminomethyl-7-deazaguanine (preQ1).
  Evidence for the pathway: by sequence model
Member: Queuine tRNA-ribosyltransferase, gene tgt (xcc-b100_1794), UniProt B0RRR1, EC 2.4.2.29
  7-aminomethyl-7-carbaguanine + guanosine(34) in tRNA = 7-aminomethyl-7-carbaguanosine(34) in tRNA + guanine [RHEA:24104]
  Cofactors: Zn(2+)
  Evidence for the pathway: by sequence model
